Class: G protein-coupled receptor

Ligands:
1. Endogenous: α-MSH [POMC|Pomc|Pomc] (agonist, full agonist; pKd 6.9; human; PMID 12007532)
2. Endogenous: agouti [a] (antagonist, inverse agonist; pKd 4.9; mouse; PMID 9454589)
3. Endogenous: agouti-related protein [AGRP] (antagonist, inverse agonist; pIC50 6.5; human; PMID 9892020)
4. Approved drug: ACTH [POMC] (agonist; pKi 5.0; human; PMID 7774675)
5. Approved drug: afamelanotide (agonist, full agonist; pIC50 9.0; human; PMID 12007532)
6. Approved drug: bremelanotide (agonist; pKi 7.8; human; PMID 22335602)
7. Approved drug: setmelanotide (agonist; pKi 6.4; human; PMID 19646498)
8. MT-II (agonist, full agonist; pIC50 9.0; human; PMID 12007532)
9. PG-901 (agonist, full agonist; pIC50 10.5; human; PMID 12431055)
10. SHU9119 (agonist, partial agonist; pKd 9.0; human; PMID 10657491)
11. [125I]NDP-MSH (agonist, full agonist; pKd 8.6; human; PMID 15840392)
12. Ac-c[Cys-Glu-His-D-Phe-Arg-Trp-D-Cys]-Pro-Pro-Lys-Asp-NH2 (antagonist; pIC50 8.0; human; PMID 12904077)
13. HS024 (antagonist; pKd 8.5; human; PMID 9832440)

Rank order of potency: α-MSH > β-MSH > ACTH > γ-MSH (Human)
Rank order of potency: α-MSH > β-MSH > ACTH > γ-MSH (Mouse)
Rank order of potency: α-MSH > β-MSH > ACTH > γ-MSH (Rat)

Target: MC5 receptor
Family: Melanocortin receptors
Genes: human MC5R; mouse Mc5r; rat Mc5r